Reaction: 1-Phosphatidyl-1D-myo-inositol 4-phosphate (homo sapiens, C16:0, C18:1) (MNXM146434) + ATP (MNXM3) = Phosphatidylinositol 4,5-bisphosphate (homo sapiens, C16:0, C18:1) (MNXM146602) + ADP (MNXM40333)
Not balanced or not checked.

The same reaction in each source database:
- BiGG: ADP C10H12N5O10P2 + H+ + Phosphatidylinositol 4,5-bisphosphate (homo sapiens, C16:0, C18:1) = ATP C10H12N5O13P3 + 1-Phosphatidyl-1D-myo-inositol 4-phosphate (homo sapiens, C16:0, C18:1)

Names: Phosphatidylinositol 4-phosphate 5-kinase (C16:0,C18:1)

Source identifiers: BiGG PI4P5K_16_0_18_3
MetaNetX MNXR102771
